Transcription factor: TAL1 (TAL bHLH transcription factor 1, erythroid differentiation factor)
Organism: Homo sapiens
Source: OmniPath curated transcription factor targets

Targets, with the resources that list them (600):
- HIVEP3: DoRothEA, HOCOMOCO, PAZAR, ReMap; PMID 21795385
- CA1: CollecTRI, DoRothEA, ENCODE-proximal, ExTRI, PAZAR; PMID 22609543
- MST1: ENCODE-distal
- PLEKHO1: CollecTRI, DoRothEA, DoRothEA-A, HTRI, HTRIdb, PAZAR; PMID 20028976
- NFIA: DoRothEA, PAZAR, ReMap; PMID 21795385
- TFAP2E: DoRothEA, PAZAR; PMID 21795385
- EPO: ENCODE-distal
- PITHD1: ENCODE-proximal
- COL18A1: ENCODE-proximal
- HSPB6: ENCODE-distal
- GJA4 (gap junction protein alpha 4): ENCODE-distal
- PCNT: DoRothEA, ENCODE-proximal, PAZAR
- KRT7: CollecTRI, DoRothEA, TRRUST; PMID 20140202
- RBPJ: ENCODE-distal
- SIGLEC12: DoRothEA, ENCODE-proximal, PAZAR
- H2BC5: ENCODE-proximal
- TRIM63: ENCODE-proximal
- SPN: ENCODE-proximal
- SNHG12: ENCODE-proximal
- YPEL4: ENCODE-proximal
- IMMT: ENCODE-proximal
- CPN2: DoRothEA, ENCODE-distal, PAZAR
- MYO7A: ENCODE-distal
- TF: ENCODE-distal
- TGM2: ENCODE-proximal
- TCF12: DoRothEA, ENCODE-distal, PAZAR, ReMap
- FHL3 (four and a half LIM domains 3): DoRothEA, PAZAR; PMID 21795385
- FN1: ENCODE-distal
- HS2ST1: DoRothEA, PAZAR; PMID 21795385
- CELA3B: DoRothEA, PAZAR; PMID 21795385
- NUP214: DoRothEA, ENCODE-proximal, PAZAR
- HSPA1B: ENCODE-proximal
- SNAP29: ENCODE-proximal
- TPM1: DoRothEA, ENCODE-distal, PAZAR
- HLF (HLF transcription factor, PAR bZIP family member): ENCODE-distal
- NBAS: CollecTRI, DoRothEA, DoRothEA-A, HTRI, HTRIdb, PAZAR, ReMap; PMID 20028976
- GRAMD1A: ENCODE-distal
- PIGV: ENCODE-proximal
- LEPR: ENCODE-proximal
- RHBG: ENCODE-distal
- ERBB3: ENCODE-distal
- S100A1: ENCODE-distal
- ACSM3 (acyl-CoA synthetase medium chain family member 3): ENCODE-distal
- SCAF4: ENCODE-proximal
- MACC1: DoRothEA, ENCODE-proximal, PAZAR
- EPB42: CollecTRI, ENCODE-proximal, ExTRI; PMID 19799863
- SLC2A5: DoRothEA, PAZAR; PMID 21795385
- TENT5C: ENCODE-proximal
- COPG1: ENCODE-distal
- DAB1 (DAB adaptor protein 1): DoRothEA, PAZAR; PMID 21795385
- RNF10: ENCODE-proximal
- FUBP1: CollecTRI, SIGNOR; PMID 30653565
- RNF220: DoRothEA, PAZAR, ReMap; PMID 21795385
- MARCHF2: DoRothEA, ENCODE-proximal, PAZAR
- BSG (basigin (Ok blood group)): ENCODE-proximal
- CCDC116: ENCODE-proximal
- WRN: DoRothEA, ENCODE-proximal, PAZAR
- C1orf141: DoRothEA, PAZAR; PMID 21795385
- SLC4A1: ENCODE-proximal
- NHSL3: DoRothEA, PAZAR; PMID 21795385
- HMBS: ENCODE-proximal
- PPP3CA: CollecTRI, DoRothEA, DoRothEA-A, HOCOMOCO, HTRI, HTRIdb, PAZAR; PMID 20028976
- ZBTB17: DoRothEA, PAZAR; PMID 21795385
- CAT: ENCODE-proximal
- CACNA2D4: DoRothEA, ENCODE-distal, ReMap
- EPOR: ARACNe-GTEx, CollecTRI, DoRothEA, ExTRI, TRRUST; PMID 22982397
- TM2D1: DoRothEA, PAZAR; PMID 21795385
- LEAP2: ENCODE-distal
- MOGAT3: ENCODE-distal
- EPB41: DoRothEA, ENCODE-proximal, PAZAR; PMID 21795385
- NOTUM: ENCODE-distal
- HEMGN (hemogen): DoRothEA, ENCODE-proximal, PAZAR
- UROD: DoRothEA, ENCODE-proximal, PAZAR; PMID 21795385
- RNF168: ENCODE-proximal
- QSOX1: ENCODE-distal
- ZNF683: DoRothEA, PAZAR; PMID 21795385
- CRCT1: DoRothEA, ENCODE-distal, PAZAR
- KLF1: ENCODE-proximal
- MTHFR: ENCODE-proximal
- ETFB: ENCODE-distal
- ACTRT2: DoRothEA, PAZAR; PMID 21795385
- CXCL16: ENCODE-distal
- ASGR2 (asialoglycoprotein receptor 2): ENCODE-distal
- ZMYND8 (zinc finger MYND-type containing 8): DoRothEA, ENCODE-proximal, PAZAR, ReMap
- TINAGL1: ARACNe-GTEx, DoRothEA, PAZAR; PMID 21795385
- RHAG (Rh associated glycoprotein): DoRothEA, ENCODE-proximal, PAZAR
- ZSCAN31: DoRothEA, ENCODE-proximal, PAZAR
- RABL6: ENCODE-distal
- TMEM45B: ENCODE-distal
- OPTN: ENCODE-distal
- AMN: ENCODE-distal
- PRKAB1: ENCODE-proximal
- PGAM5: CollecTRI, DoRothEA, HTRI, HTRIdb; PMID 20028976
- PDE4DIP: DoRothEA, ENCODE-proximal, PAZAR
- ZIM2: ENCODE-distal
- RINL: ENCODE-proximal
- H3C3: DoRothEA, ENCODE-proximal, PAZAR
- APOC1: ENCODE-distal
- JUP: DoRothEA, ENCODE-distal, PAZAR
- RBFOX3: CollecTRI, DoRothEA, HTRI, HTRIdb; PMID 20028976
- GLTPD2: ENCODE-distal
- BNIP3L: DoRothEA, ENCODE-proximal, PAZAR
- CELA2B: DoRothEA, PAZAR; PMID 21795385
- AP1G2: ENCODE-distal
- DRC7: ENCODE-proximal
- AMDHD1: ENCODE-distal
- MOGAT2: ENCODE-distal
- PRKACB: DoRothEA, PAZAR; PMID 21795385
- ORMDL3: ENCODE-distal
- UBE2F: DoRothEA, ENCODE-proximal, PAZAR, ReMap
- DPEP1: ENCODE-distal
- TMEM37: ENCODE-distal
- RNASET2: DoRothEA, ENCODE-distal, PAZAR
- FAXDC2: ENCODE-distal
- HAMP: ENCODE-distal
- FABP1: ENCODE-distal
- USP20: DoRothEA, ENCODE-distal, PAZAR
- MAN2A2: DoRothEA, ENCODE-proximal, PAZAR
- AGFG2: ENCODE-distal
- NKD1: ENCODE-distal
- ASPSCR1: ENCODE-distal
- ZDHHC18: DoRothEA, PAZAR; PMID 21795385
- STRIP2: ENCODE-proximal
- SVBP: ENCODE-proximal
- H2AC21: ENCODE-proximal
- H2BC6: ENCODE-proximal
- FXYD1: ENCODE-distal
- ISM2: ENCODE-distal
- MYCN: CollecTRI, DoRothEA, TRRUST; PMID 24334727
- RHCE: ENCODE-proximal
- SSX2IP: DoRothEA, PAZAR; PMID 21795385
- KLB: ENCODE-distal
- ABCB10: ENCODE-proximal
- CCRL2: ENCODE-proximal
- C10orf71: DoRothEA, ENCODE-proximal, PAZAR
- FLVCR1-DT: ENCODE-proximal
- LYL1: ARACNe-GTEx, DoRothEA, ENCODE-proximal, PAZAR
- SDE2: ENCODE-proximal
- ATP8B1 (ATPase phospholipid transporting 8B1): DoRothEA, ENCODE-distal, ReMap
- ZNF79: ENCODE-proximal
- CLUL1: ENCODE-proximal
- VIM: ENCODE-distal
- AHSG: ENCODE-distal
- EGR1: ENCODE-proximal
- GALNT5: ENCODE-proximal
- ST3GAL3: DoRothEA, PAZAR; PMID 21795385
- PADI6: CollecTRI, DoRothEA, HTRI, HTRIdb; PMID 20028976
- SULT1A3: ENCODE-distal
- SELENOP (selenoprotein P): ENCODE-distal
- TNFRSF1B: ARACNe-GTEx, DoRothEA, PAZAR; PMID 21795385
- RHOT1: ENCODE-proximal
- IL13: ENCODE-proximal
- PLEKHA4: ENCODE-proximal
- IFI44L (interferon induced protein 44 like): DoRothEA, PAZAR; PMID 21795385
- ABCA7: ENCODE-proximal
- LARP4B: CollecTRI, DoRothEA, HTRI, HTRIdb; PMID 20028976
- BSDC1: ENCODE-proximal
- ARSB: DoRothEA, ENCODE-distal, PAZAR
- STXBP3: CollecTRI, DoRothEA, HTRI, HTRIdb; PMID 20028976
- TNFAIP3: DoRothEA, ENCODE-proximal, PAZAR
- GBP5: DoRothEA, HOCOMOCO, PAZAR; PMID 21795385
- ATF6B: ENCODE-proximal
- AGT: ENCODE-distal
- STRADA: CollecTRI, DoRothEA, HTRI, HTRIdb; PMID 20028976
- NDC1: ENCODE-distal
- ERMAP: ENCODE-proximal
- C1orf116: DoRothEA, ENCODE-proximal, PAZAR
- ACOT11: DoRothEA, PAZAR; PMID 21795385
- ORMDL1: ENCODE-distal
- FPR3: ENCODE-proximal
- CHST11: CollecTRI, DoRothEA, DoRothEA-A, HTRI, HTRIdb, PAZAR, ReMap; PMID 20028976
- ZNF33B: DoRothEA, ENCODE-proximal, PAZAR
- IL1RN: DoRothEA, ENCODE-distal, PAZAR
- CDC7: DoRothEA, PAZAR; PMID 21795385
- HNF1A (HNF1 homeobox A): ENCODE-distal
- AOC3: ENCODE-distal
- PPP1R10: ENCODE-proximal
- USP34: CollecTRI, DoRothEA, DoRothEA-A, HTRI, HTRIdb, PAZAR; PMID 20028976
- TTR (transthyretin): DoRothEA, ENCODE-distal, PAZAR
- SOAT2: ENCODE-distal
- UGT2B10: ENCODE-distal
- CAPZB: DoRothEA, PAZAR, ReMap; PMID 21795385
- DNAJC6: DoRothEA, PAZAR, ReMap; PMID 21795385
- H2BC12: DoRothEA, ENCODE-proximal, PAZAR
- WNK4: ENCODE-proximal
- HPN: DoRothEA, ENCODE-distal, PAZAR
- BCL7B: ENCODE-proximal
- C3AR1: ARACNe-GTEx, CollecTRI, DoRothEA, DoRothEA-A, HTRI, HTRIdb, PAZAR; PMID 20028976
- TMEM51: DoRothEA, PAZAR; PMID 21795385
- TRIM50: ENCODE-distal
- C12orf57: ENCODE-proximal
- CHCHD2: DoRothEA, ENCODE-proximal, PAZAR
- H2BC17: ENCODE-proximal
- DCAF11: ENCODE-distal
- RPS10: ENCODE-distal
- HP: ENCODE-distal
- CPOX: DoRothEA, ENCODE-proximal, PAZAR
- FLG: ENCODE-distal
- GAGE2D: ENCODE-distal
- DNAJC9: ENCODE-proximal
- H2AC20: ENCODE-proximal
- MRPL35 (mitochondrial ribosomal protein L35): ENCODE-proximal
- PLXND1: ENCODE-distal
- RUNX3: DoRothEA, PAZAR; PMID 21795385
- AGBL4: DoRothEA, PAZAR; PMID 21795385
- CR1L: ENCODE-proximal
- ERG: ARACNe-GTEx, CollecTRI, DoRothEA, NTNU.Curated, PAZAR, ReMap, SIGNOR, TRRUST; PMID 21536859
- FGL1: ENCODE-distal
- S100Z: DoRothEA, ENCODE-proximal, HOCOMOCO, PAZAR
- DUSP9: ENCODE-distal
- LPP: DoRothEA, ENCODE-distal, PAZAR, ReMap
- RAMP2: ENCODE-distal
- LSR: ENCODE-distal
- GLIS1: DoRothEA, PAZAR; PMID 21795385
- EVI5: DoRothEA, PAZAR; PMID 21795385
- CLSPN: DoRothEA, PAZAR; PMID 21795385
- CPVL: ENCODE-distal
- CTNNBIP1: DoRothEA, PAZAR; PMID 21795385
- NEDD4L: DoRothEA, ENCODE-distal, ReMap
- C1R: ENCODE-distal
- AP4B1: ENCODE-proximal
- VILL (villin like): ENCODE-proximal
- MTX1 (metaxin 1): CollecTRI, DoRothEA, HTRI, HTRIdb; PMID 20028976
- PTK2B (protein tyrosine kinase 2 beta): CollecTRI, DoRothEA, HTRI, HTRIdb, ReMap; PMID 20028976
- GLB1: DoRothEA, ENCODE-proximal, ReMap
- RPS6KA1: DoRothEA, PAZAR; PMID 21795385
- PTGS1: ENCODE-distal
- SLC47A1: ENCODE-distal
- TFR2: ENCODE-proximal
- PTGER3: DoRothEA, PAZAR; PMID 21795385
- PDGFRB: ENCODE-distal
- SLC17A9: ENCODE-distal
- SPATA46: ENCODE-proximal
- TANGO2: ENCODE-proximal
- SLC6A9: DoRothEA, ENCODE-proximal, PAZAR; PMID 21795385
- SBSN: ENCODE-distal
- GPRC5C (G protein-coupled receptor class C group 5 member C): ENCODE-distal
- UCP3: ENCODE-proximal
- INSIG2: DoRothEA, ENCODE-distal, PAZAR
- HOXA3: ENCODE-distal
- H2BC15: ENCODE-proximal
- ZBTB8A: DoRothEA, PAZAR; PMID 21795385
- NEGR1: DoRothEA, PAZAR; PMID 21795385
- SMCO1: DoRothEA, ENCODE-proximal, PAZAR
- MTTP: ENCODE-distal
- AMPD3: DoRothEA, ENCODE-distal, PAZAR, ReMap
- NSD2: ENCODE-proximal
- LRRC32 (leucine rich repeat containing 32): ARACNe-GTEx, DoRothEA, ENCODE-distal, PAZAR
- CEBPE: ENCODE-proximal
- RPAP2: DoRothEA, PAZAR; PMID 21795385
- AK4: DoRothEA, PAZAR; PMID 21795385
- TRIM67: ENCODE-proximal
- CAP1: DoRothEA, PAZAR, ReMap; PMID 21795385
- ITIH2: ENCODE-distal
- RELN: DoRothEA, ENCODE-proximal, ReMap
- FXYD3: ENCODE-distal
- IVL: ENCODE-distal
- TRIM6: ENCODE-proximal
- TMPPE (transmembrane protein with metallophosphoesterase domain): ENCODE-proximal
- DLK1: DoRothEA, ENCODE-distal, PAZAR
- NEK3: ENCODE-distal
- ZYG11B: DoRothEA, PAZAR; PMID 21795385
- GP1BB: ENCODE-proximal
- UBE2H: CollecTRI, DoRothEA, DoRothEA-A, ENCODE-proximal, ExTRI, HTRI, HTRIdb, PAZAR, ReMap, SIGNOR; PMID 20028976
- SLC3A2: ENCODE-proximal
- HFM1: DoRothEA, PAZAR; PMID 21795385
- ARHGEF10L: ENCODE-distal
- MRGPRF: ENCODE-distal
- IGFBP1: ENCODE-distal
- BPIFB2: ENCODE-distal
- ITGA2B: CollecTRI, DoRothEA, ENCODE-proximal, ExTRI, PAZAR; PMID 22554697
- NR0B2: ENCODE-distal
- CPQ (carboxypeptidase Q): DoRothEA, ENCODE-proximal, ReMap
- EYA3: DoRothEA, PAZAR; PMID 21795385
- ZMYM4: DoRothEA, PAZAR; PMID 21795385
- ALDH4A1: ENCODE-distal
- TXNRD1: ENCODE-distal
- SSUH2: ENCODE-distal
- ARMH1 (armadillo like helical domain containing 1): DoRothEA, PAZAR; PMID 21795385
- PIGZ: ENCODE-distal
- PURG: ENCODE-proximal
- HOXA4: ENCODE-distal
- PADI3: DoRothEA, PAZAR; PMID 21795385
- CDH23: CollecTRI, DoRothEA, DoRothEA-A, HTRI, HTRIdb, PAZAR, ReMap; PMID 20028976
- TMEM165: ENCODE-proximal
- POLR2J3: ENCODE-distal
- RPP25: ENCODE-proximal
- CIDEB: ENCODE-distal
- AJAP1: DoRothEA, PAZAR; PMID 21795385
- RFX1: ENCODE-proximal
- SLC13A5: ENCODE-distal
- ANK1: DoRothEA, ENCODE-proximal, ReMap
- FUT6: ENCODE-distal
- MACO1: DoRothEA, PAZAR; PMID 21795385
- COL24A1: DoRothEA, PAZAR; PMID 21795385
- QKI: DoRothEA, ENCODE-distal, PAZAR
- XPO7 (exportin 7): DoRothEA, ENCODE-proximal, PAZAR
- TTLL7: DoRothEA, PAZAR; PMID 21795385
- CNR2: DoRothEA, PAZAR; PMID 21795385
- ADM: ENCODE-distal
- FMO5: ENCODE-distal
- CSF3R (colony stimulating factor 3 receptor): ENCODE-distal
- BCAR3 (BCAR3 adaptor protein, NSP family member): DoRothEA, PAZAR, ReMap; PMID 21795385
- LY86 (lymphocyte antigen 86): ENCODE-distal
- ADGRL4: ARACNe-GTEx, DoRothEA, PAZAR; PMID 21795385
- NPL: ENCODE-proximal
- FLVCR1: ENCODE-proximal
- BTG2: ENCODE-proximal
- BRCA1: ENCODE-distal
- USP6NL: DoRothEA, ENCODE-proximal, PAZAR
- FCRL1: CollecTRI, DoRothEA, HTRI, HTRIdb; PMID 20028976
- GATA1: ENCODE-distal, ENCODE-proximal
- SERPINC1 (serpin family C member 1): ENCODE-distal
- SLC2A1: ENCODE-proximal
- FBN1: CollecTRI, DoRothEA, HTRI, HTRIdb; PMID 20028976
- BRF1: CollecTRI, DoRothEA, DoRothEA-A, HTRI, HTRIdb, PAZAR; PMID 20028976
- MPL: DoRothEA, PAZAR; PMID 21795385
- GNG11: ARACNe-GTEx, DoRothEA, ENCODE-distal, PAZAR
- PTPRF: ENCODE-proximal
- TFPI: ARACNe-GTEx, DoRothEA, ENCODE-distal, PAZAR, ReMap
- CEMIP: ENCODE-distal
- RHBDD1: ENCODE-proximal
- HERC1: DoRothEA, ENCODE-proximal, HOCOMOCO, PAZAR, ReMap
- SLC39A5: ENCODE-distal
- KRTDAP: ENCODE-distal
- JAK1: DoRothEA, PAZAR; PMID 21795385
- SDHB: DoRothEA, PAZAR; PMID 21795385
- LCN15: ENCODE-distal
- DFFB: DoRothEA, PAZAR; PMID 21795385
- GNB1: DoRothEA, PAZAR; PMID 21795385
- AP2M1: ENCODE-distal
- PGC (progastricsin): ENCODE-distal
- TERT: CollecTRI, DoRothEA, ExTRI, TRRUST; PMID 19587703
- TFF3: ENCODE-distal
- MFSD2B: ARACNe-GTEx, DoRothEA, ENCODE-proximal, PAZAR
- CASS4: DoRothEA, ENCODE-proximal, PAZAR
- GUK1: ENCODE-proximal
- ATG4D: ENCODE-proximal
- DRAXIN (dorsal inhibitory axon guidance protein): DoRothEA, PAZAR; PMID 21795385
- ZNHIT6: DoRothEA, HOCOMOCO, PAZAR; PMID 21795385
- H2BC11: ENCODE-proximal
- SLC25A42: ENCODE-proximal
- SP5: ENCODE-distal
- CTNNA1: DoRothEA, ENCODE-distal, ReMap
- HNF4A: ENCODE-distal
- ELOF1: ENCODE-proximal
- HECTD3: ENCODE-proximal
- ZEB1: DoRothEA, ENCODE-distal, PAZAR
- LGR5: ENCODE-distal
- MAPK1: ENCODE-proximal
- POSTN: ENCODE-distal
- PHACTR4: DoRothEA, PAZAR; PMID 21795385
- STK11: ENCODE-proximal
- LRRC8C: ARACNe-GTEx, DoRothEA, PAZAR; PMID 21795385
- SULT1A1: ENCODE-distal
- GTPBP2: ENCODE-proximal
- INPP5B: DoRothEA, PAZAR; PMID 21795385
- ASL: ENCODE-distal
- NTNG2: CollecTRI, DoRothEA, HTRI, HTRIdb; PMID 20028976
- SLC45A3 (solute carrier family 45 member 3): ENCODE-proximal
- EEF1A1: ENCODE-proximal
- ADCY3: CollecTRI, DoRothEA, HTRI, HTRIdb; PMID 20028976
- IL13RA2: ENCODE-distal
- DANCR: ENCODE-proximal
- SEPHS2 (selenophosphate synthetase 2): ENCODE-distal
- SERPINA5: ENCODE-distal
- SULT1A4: ENCODE-distal
- TUBB1: ENCODE-proximal
- SLC40A1: DoRothEA, ENCODE-distal, HOCOMOCO, PAZAR
- SPTA1: ENCODE-proximal
- CD248: ENCODE-distal
- FAM178B: ENCODE-proximal
- KCNH2: ENCODE-proximal
- H2AC8: ENCODE-proximal
- TESC: DoRothEA, ENCODE-distal, PAZAR
- HDAC6: ENCODE-proximal
- ELOVL2: ENCODE-distal
- APOC2 (apolipoprotein C2): ENCODE-distal
- PEX14: DoRothEA, PAZAR; PMID 21795385
- GP6: ENCODE-proximal
- EIF4G3: DoRothEA, PAZAR; PMID 21795385
- ALB: ENCODE-distal
- ERMN: ENCODE-proximal
- GFI1 (growth factor independent 1 transcriptional repressor): CollecTRI, DoRothEA, NTNU.Curated, PAZAR; PMID 20516218, 21795385
- RBP4: ENCODE-distal
- LEPROT: ENCODE-proximal
- ABCB4 (ATP binding cassette subfamily B member 4): ENCODE-distal
- RAB17 (RAB17, member RAS oncogene family): ENCODE-distal
- HVCN1: ENCODE-distal
- HK1: DoRothEA, ENCODE-proximal, ReMap
- VPS13D: DoRothEA, PAZAR, ReMap; PMID 21795385
- PRDM2: DoRothEA, PAZAR; PMID 21795385
- MGST2: ENCODE-distal
- PRMT1: ENCODE-distal
- USP21: ENCODE-proximal
- AKR1C1: ENCODE-distal
- ATP6V1F: ENCODE-proximal
- CLIP3: ENCODE-distal
- ZNF595: DoRothEA, ENCODE-proximal, PAZAR
- ARVCF: CollecTRI, DoRothEA, ENCODE-proximal, HTRI, HTRIdb; PMID 20028976
- H2AX: ENCODE-proximal
- FKBPL: ENCODE-proximal
- ARRDC2: ARACNe-GTEx, DoRothEA, ENCODE-proximal, PAZAR
- ST6GAL1: ARACNe-GTEx, DoRothEA, ENCODE-proximal, ReMap
- NECTIN4: ENCODE-distal
- KRT17: ENCODE-distal
- PPP1R15A: ENCODE-proximal
- CLCN6: ENCODE-proximal
- MYO1E: CollecTRI, DoRothEA, HTRI, HTRIdb; PMID 20028976
- C21orf58: DoRothEA, ENCODE-proximal, PAZAR
- DCLRE1B: DoRothEA, ENCODE-proximal, PAZAR
- EDN1: DoRothEA, ENCODE-distal, HOCOMOCO, PAZAR
- MKNK1: DoRothEA, PAZAR; PMID 21795385
- PRR15L: ENCODE-distal
- AFP: ENCODE-distal
- FABP3 (fatty acid binding protein 3): ENCODE-distal
- H2BC21: ENCODE-proximal
- SERPINA1: ENCODE-distal
- ELAVL4: DoRothEA, PAZAR; PMID 21795385
- SSH2: CollecTRI, DoRothEA, DoRothEA-A, HTRI, HTRIdb, PAZAR; PMID 20028976
- CWC27: CollecTRI, DoRothEA, HTRI, HTRIdb; PMID 20028976
- DSC3: CollecTRI, DoRothEA, HTRI, HTRIdb; PMID 20028976
- RERE: DoRothEA, PAZAR, ReMap; PMID 21795385
- FKBP8: ENCODE-proximal
- STAT5A: ENCODE-distal
- BMP8B: DoRothEA, PAZAR; PMID 21795385
- AK5: DoRothEA, PAZAR; PMID 21795385
- SPMIP8: ENCODE-proximal
- TMEM119: ENCODE-distal
- GUCA1B: ENCODE-proximal
- ANGPT2: ARACNe-GTEx, CollecTRI, DoRothEA, ExTRI, SIGNOR, TRRUST; PMID 22792348
- NFE2 (nuclear factor, erythroid 2): CollecTRI, ENCODE-proximal, ExTRI, NTNU.Curated, Pavlidis2021; PMID 16763211
- MOB1B: ENCODE-proximal
- CITED4: DoRothEA, PAZAR; PMID 21795385
- SPOCD1: DoRothEA, PAZAR; PMID 21795385
- LYZ: ENCODE-distal
- IGSF1: ENCODE-distal
- NEK6: DoRothEA, ENCODE-distal, PAZAR, ReMap
- RCC1: ENCODE-proximal
- ST6GALNAC3: ARACNe-GTEx, DoRothEA, PAZAR; PMID 21795385
- LBH: DoRothEA, ENCODE-distal, PAZAR
- BCR: DoRothEA, ENCODE-proximal, HOCOMOCO, PAZAR, ReMap
- SGK1: ENCODE-distal
- TFRC: DoRothEA, ENCODE-proximal, PAZAR
- CD7: CollecTRI, DoRothEA, ENCODE-distal, HTRI, HTRIdb; PMID 20028976
- UBXN11: DoRothEA, ENCODE-distal, PAZAR; PMID 21795385
- GAGE1: ENCODE-distal
- UGT2A3: ENCODE-distal
- DNAJB2: ENCODE-proximal
- TTC39B: ENCODE-distal
- AQP8: ENCODE-proximal
- GAGE12F: ENCODE-distal
- H2AC6: ENCODE-proximal
- OAZ1: ENCODE-proximal
- ALDOC: ENCODE-distal
- TMEM120A: ENCODE-proximal
- PI4KA: ENCODE-proximal
- TRAF3: CollecTRI, DoRothEA, HTRI, HTRIdb; PMID 20028976
- WDR74 (WD repeat domain 74): DoRothEA, ENCODE-proximal, PAZAR
- ITGA5: DoRothEA, ENCODE-distal, PAZAR
- HEPACAM: ENCODE-distal
- EPS15: DoRothEA, PAZAR; PMID 21795385
- SPMIP3: DoRothEA, ENCODE-proximal, PAZAR
- MYB: CollecTRI, DoRothEA, ExTRI, PAZAR, TRRUST; PMID 22897851
- SLC25A37: ENCODE-proximal
- H2AC7: ENCODE-proximal
- YDJC: ENCODE-proximal
- TLCD4: ENCODE-proximal
- APOH: DoRothEA, ENCODE-distal, PAZAR
- ADGRL2: DoRothEA, PAZAR; PMID 21795385
- UBR4: DoRothEA, PAZAR, ReMap; PMID 21795385
- CRKL: ENCODE-proximal
- CCDC183: ENCODE-distal
- ENO1: DoRothEA, PAZAR; PMID 21795385
- SERPINF2: ENCODE-distal
- STX5: ENCODE-proximal
- AFMID: ENCODE-distal
- ASIC1: DoRothEA, ENCODE-proximal, PAZAR
- FUT5: ENCODE-distal
- TIMP2 (TIMP metallopeptidase inhibitor 2): ENCODE-distal
- FTL: ENCODE-proximal
- ETV4: ENCODE-distal
- CEACAM1: ENCODE-distal
- TSPAN32: ENCODE-proximal
- HNMT: ENCODE-distal
- ECD: ENCODE-distal
- ABCA4: DoRothEA, PAZAR, ReMap; PMID 21795385
- CA6: DoRothEA, PAZAR; PMID 21795385
- GPX2: ENCODE-distal
- PCSK6: DoRothEA, ENCODE-distal, PAZAR
- ITPR1: DoRothEA, ENCODE-distal, PAZAR, ReMap
- PGLYRP4: ENCODE-proximal
- PPM1F: ARACNe-GTEx, DoRothEA, ENCODE-proximal, PAZAR
- HOXD1: ENCODE-distal
- DOCK7: DoRothEA, PAZAR; PMID 21795385
- TM4SF5: ENCODE-distal
- TAL1: CollecTRI, ENCODE-proximal, ExTRI; PMID 10625632, 12239153, 1396592, 14513050, 15477694, 16778171, 20028976, 20855495 and 6 more
- RNASE1: ENCODE-distal
- ANKRD30BL: DoRothEA, ENCODE-proximal, PAZAR
- ADH6: ENCODE-distal
- GIPC2: DoRothEA, PAZAR; PMID 21795385
- TRAPPC3: DoRothEA, PAZAR; PMID 21795385
- GPC3: DoRothEA, ENCODE-distal, PAZAR
- NOS1: CollecTRI, DoRothEA, HTRI, HTRIdb; PMID 20028976
- TAF12 (TATA-box binding protein associated factor 12): DoRothEA, ENCODE-proximal, PAZAR; PMID 21795385
- SLFN14: DoRothEA, ENCODE-proximal, PAZAR
- NDRG2: ENCODE-distal
- CA5A: DoRothEA, ENCODE-distal, PAZAR
- MBNL3: ENCODE-distal
- IL40: ENCODE-proximal
- C3: ENCODE-distal
- AKR1A1: DoRothEA, PAZAR; PMID 21795385
- HYAL1 (hyaluronidase 1): ENCODE-distal
- ASIC4: DoRothEA, ENCODE-proximal, PAZAR
- KCNAB2: DoRothEA, PAZAR; PMID 21795385
- PDE4B: DoRothEA, PAZAR, ReMap; PMID 21795385
- SULT2A1 (sulfotransferase family 2A member 1): DoRothEA, ENCODE-distal, ENCODE-proximal, PAZAR
- LPAR3: DoRothEA, PAZAR; PMID 21795385
- TSPOAP1: ENCODE-proximal
- APOE: ENCODE-distal
- UGT2B7: ENCODE-distal
- COL9A3: ENCODE-distal
- PHC2: DoRothEA, PAZAR; PMID 21795385
- ZNF718: DoRothEA, ENCODE-proximal, PAZAR
- CCL14: ENCODE-distal
- KCTD20: ENCODE-distal
- FREM1: ENCODE-distal
- G6PC1: ENCODE-distal
- SLC27A2: DoRothEA, ENCODE-distal, PAZAR
- BLVRB: ENCODE-proximal
- MAN1C1: DoRothEA, ENCODE-distal, ReMap
- C11orf21: ENCODE-proximal
- SACK1A: ENCODE-proximal
- FGGY: DoRothEA, PAZAR, ReMap; PMID 21795385
- DHRS2: ENCODE-distal
- ALDH1A2: CollecTRI, DoRothEA, ExTRI, ReMap, TRRUST; PMID 9819382
- NCOA4: DoRothEA, ENCODE-proximal, PAZAR
- KEL: ENCODE-proximal
- GAGE4: ENCODE-distal
- SEPTIN5: DoRothEA, ENCODE-proximal, PAZAR
- CYP3A43: ENCODE-proximal
- SERPINA4: ENCODE-distal
- RNASE4: ENCODE-distal
- PPOX: ENCODE-proximal
- AVPR2: ENCODE-proximal
- RAVER2: DoRothEA, PAZAR; PMID 21795385
- PRODH2 (proline dehydrogenase 2): ENCODE-distal
- ATG4C: DoRothEA, PAZAR; PMID 21795385
- CPB2: ENCODE-distal
- CLCN3: DoRothEA, ENCODE-proximal, ReMap
- C1orf226: ENCODE-proximal
- GK: ENCODE-distal
- MAP1LC3B2: DoRothEA, ENCODE-proximal, PAZAR
- RAB34: ENCODE-distal
- SGIP1: ARACNe-GTEx, DoRothEA, PAZAR; PMID 21795385
- NFKB1: CollecTRI, DoRothEA, ExTRI, PAZAR, TRRUST; PMID 16778171
- ZMYM1: DoRothEA, PAZAR; PMID 21795385
- SERPINA11: ENCODE-distal
- LAPTM5: DoRothEA, PAZAR; PMID 21795385
- PYCR2: ENCODE-proximal
- UBAC1: ENCODE-distal, ENCODE-proximal
- CAMTA1: DoRothEA, PAZAR; PMID 21795385
- GAGE2C: ENCODE-distal
- SYF2: DoRothEA, PAZAR; PMID 21795385
- ANG: ENCODE-distal
- PDZK1IP1: CollecTRI, DoRothEA, ENCODE-proximal, ExTRI, NTNU.Curated, PAZAR, Pavlidis2021; PMID 23319051, 21795385
- MAP3K4: CollecTRI, DoRothEA, HTRI, HTRIdb; PMID 20028976
- MACF1: DoRothEA, PAZAR, ReMap; PMID 21795385
- ERV3-1: ENCODE-proximal
- TTC34: DoRothEA, PAZAR; PMID 21795385
- PLCG1: ARACNe-GTEx, CollecTRI, DoRothEA, HTRI, HTRIdb; PMID 20028976
- ZBTB48: DoRothEA, PAZAR; PMID 21795385
- SDF2L1: ENCODE-proximal
- GBP4: DoRothEA, PAZAR; PMID 21795385
- C1orf87: DoRothEA, PAZAR; PMID 21795385
- H2AC17 (H2A clustered histone 17): ENCODE-proximal
- PECR: DoRothEA, ENCODE-distal, PAZAR
- ZNF117: ENCODE-proximal
- LIPC: DoRothEA, ENCODE-distal, PAZAR
- MMD: DoRothEA, ENCODE-distal, PAZAR
- HDC: DoRothEA, ENCODE-proximal, PAZAR
- CD34: ARACNe-GTEx, CollecTRI, DoRothEA, ENCODE-distal, PAZAR, TRRUST; PMID 14715640
- SLC9A1: DoRothEA, PAZAR, ReMap; PMID 21795385
- CTCFL: ENCODE-distal
- SERPINA3: ENCODE-distal
- FOXO3: ENCODE-proximal
- CES1: ENCODE-distal
- ERICH3: DoRothEA, PAZAR; PMID 21795385
- ROR1: DoRothEA, PAZAR; PMID 21795385
- HNRNPF: ENCODE-proximal
- POU3F1: DoRothEA, PAZAR; PMID 21795385
- MAD2L1BP: ENCODE-proximal
- H4C9 (H4 clustered histone 9): DoRothEA, ENCODE-proximal, PAZAR
- POLM: ENCODE-proximal
- DAGLB: ENCODE-proximal
- SULT1A2: ENCODE-distal
- PRR5 (proline rich 5): DoRothEA, ENCODE-proximal, HOCOMOCO, PAZAR
- SLC43A3: DoRothEA, ENCODE-proximal, PAZAR
- SLC7A8 (solute carrier family 7 member 8): ENCODE-proximal
- H2AC12: ENCODE-proximal
